Reaction: Pitavastatin-M3 (MNXM744869) [side 1] = Pitavastatin-M3 (MNXM744869) [side 2]
Mass and charge balanced. Transport between compartments.
Compounds:
- Pitavastatin-M3 (MNXM744869; biggM:ptvstm3), C50H42CaF2N2O8, charge 0, SMILES O=C([O-])CC(O)CC(=O)/C=C/C1=C(C2CC2)N=C2C=CC=CC2=C1C1=CC=C(F)C=C1.O=C([O-])CC(O)CC(=O)/C=C/C1=C(C2CC2)N=C2C=CC=CC2=C1C1=CC=C(F)C=C1.[Ca+2]

The same reaction in each source database:
- BiGG: Pitavastatin-M3 [model boundary] = Pitavastatin-M3 [extracellular]
- BiGG: Pitavastatin-M3 [endoplasmic reticulum] = Pitavastatin-M3 [cytosol]

Names: Exchange reaction for pitavastatin-M3 in bile

Source identifiers: BiGG EX_ptvstm3_e, BiGG PTVSTM3itr
MetaNetX MNXR157079
